Automatic matches of the figure's words to Homo sapiens gene names (unchecked): RHO, EGFR, DKK1, SMAD2, APC, SMAD3, CDC42, MTOR, SMAD4

Caption: Non-coding (nc)RNA-regulated signaling pathways involved in gastric cancer invasion. The function of the signaling pathway focusing on their roles in regulating cell invasion is summarized. The experimentally identified ncRNAs act as regulators of several principal pathways involved in invasion–metastasis programs. Chapter numbers shown in this figure represent how these chapters relate to the process of invasion and metastasis
Paper: Molecular Insight into Gastric Cancer Invasion—Current Status and Future Directions. Tasuku Matsuoka, et al. Cancers (Basel). 2024 Jan;16(1). PMC10778111, F3
Pathway figure: Non-coding (nc)RNA-regulated signaling pathways involved in gastric cancer invasion
